Organism: Arabidopsis thaliana
Source: AraCyc PMN 17

Steps:
1. stachyose + galactinol => verbascose + myo-inositol (EC 2.4.1)
   enzyme: verbascose synthase, encoded by SIP1 (AT5G40390). Note: This protein has sequence similarities with other raffinose synthases (EC 3.4.1.82), however a mutant with a T-DNA insertion in the gene coding for this protein was shown to have its levels of verbascose decreased (along with mannitol and sucrose) whereas raffinose and stachyose levels were normal. This observation led the authors to speculate that the enzyme might, in fact, catalyze the formation of verbascose.
2. verbascose + galactinol => ajugose + myo-inositol (EC 2.4.1)
   no enzyme is linked to this step in the database

Genes (1): SIP1

Pathway name: ajugose biosynthesis I (galactinol-dependent)

Identifier: PWY-5342
Pathway class: Glycan Pathways; Oligosaccharide Biosynthesis
Linked pathways: stachyose -> stachyose biosynthesis
References: PMID 11675396, 12244450

Summary:
Supporting evidence for this pathway in Arabidopsis thaliana col: This pathway is on the list of Accept-If-Predicted Pathways (AIPP) generated for the COMET project, which includes pathways that are present widely throughout the plant kingdom. The AIPP list contains pathways that are automatically accepted if they are predicted for any plant species database. However, AIPP pathways are not automatically imported into databases if they are not predicted by the Pathologic program. Summary from MetaCyc: General Background Verbascose and ajugose are two members of the so-called 'raffinose series' of sucrosyl oligosaccharides (also known as raffinose family oligosaccharides, RFOs). Sucrosyl oligosaccharides represent a large portion of primary oligosaccharides in plants (defined as oligosaccharides synthesized by the action of a glycosyl transferase that mediates the transfer of a glycopyranosyl residue to either the glucopyranosyl or fructofuranosyl moiety of sucrose. They are differentiated from secondary oligosaccharides which are generated by the hydrolysis of higher oligosaccharides, polysaccharides or heterosides. For review, see ). Members of the raffinose series occur at least in traces in each plant family; it is one of the most widespread sucrosyl oligosaccharide series in flowering plants and might even be ubiquitous (see for review). This series comprises raffinose, stachyose, verbascose,ajugose as well as several other compounds with a higher degree of polymerization (DP; the highest is a nonasaccharide; none of these higher-DP oligosaccharides in the series have not yet been named). The sugars of this series consist of α1,6-linked chains of D-galactose attached to the 6-glucosyl position of sucrose. They are synthesized in leaves, roots and tubers. Raffinose and stachyose are the two most commonly found oligosaccharides of this series (see stachyose biosynthesis). However, higher RFOs with DP are also found in certain species such as the frost-hardy Ajuga reptans, in which both short-chain and long-chain RFOs are present and have been speculated to act as antifreeze or antisalt agents [PMID 12232288, 12228647, 12223871, 10758476]. The biosynthesis of higher-DP RFOs appears to occurs via two routes: one is dependent on galactinol, and requires enzymes similar to that of the stachyose biosynthesis pathway (this pathway), the other does not appear to require galactinol (see ajugose biosynthesis II (galactinol-independent)). Enzymes of the pathway: A single enzyme has been described that can catalyze both polymerization steps of this pathway. This enzyme, galactinol:raffinose galactosyltransferase, catalyzes the chain elongation of RFOs by transferring the α-galactosyl residue of galactinol to RFO molecules. The enzyme appears to be primarily a stachyose synthase catalyzing the galactosylation of raffinose into stachyose. However, it was shown to also use stachyose and verbascose as substrates.
